Pathway figure: Mechanistic studies of pyrimidine formation from lignin Beta-O-4 model compound
Paper: Transition-metal-free synthesis of pyrimidines from lignin β-O-4 segments via a one-pot multi-component reaction. Bo Zhang, et al. Nat Commun. 2022;13:3365. PMC9188570, F4

Caption: a Control experiments and b the proposed pathway.
